A pathway in Danio rerio.

How the pathway is wired:
- Phosphorylated Cdc6 leads to Ubiquitinated Cdc6
- Ubiquitinated Cdc6 leads to Degraded by proteasome in cytosol
- Phosphorylated Orc1 leads to Ubiquitinated Orc1
- Ubiquitinated Orc1 leads to Degraded by proteasome in cytosol
- prim1 -- zgc:77841 (pola2)
- zgc:77841 (pola2) -- zgc:77841 (pola2)
- Cdt1 -- Cdt1

Also drawn, without a connecting line: mcm3; gmnn; mcm4; CDT1; mcm5; UBA52; zgc:56598 (cdk2); MCM6; UBC; ASK; MCM7; rpa2; POLA1; zgc:110727 (prim2); zgc:56310 (rpa3); POLA2; RPA4; POLE; rfc5; rfc4; rfc3; zgc:110810 (rfc2); pold2; POLD3; POLD4

Members (40): prim2, cdc6, pole2, pola2, rfc4, rfc5, rpa2, ubc, pole, pold1, mcm2, pcna, rfc3, mcm5, orc5, orc4, pold2, rpa1, uba52, mcm10, pola1, cdc7, prim1, pold3, gmnn, orc2, rfc1, orc3, mcm6, mcm3, cdt1, cdk2, rpa3, orc6, mcm4, mcm7, pold4, cdc45, rfc2, orc1

This is the pathway: DNA replication
Organism: Danio rerio. WikiPathways WP451.
Classified as: DNA replication pathway

DNA replication, the basis for biological inheritance, is a fundamental process occurring in all living organisms to copy their DNA. This process is "replication" in that each strand of the original double-stranded DNA molecule serves as template for the reproduction of the complementary strand. Hence, following DNA replication, two identical DNA molecules have been produced from a single double-stranded DNA molecule. Cellular proofreading and error-checking mechanisms ensure near perfect fidelity for DNA replication.

Source: wikipedia:DNA_replication

Diagram labels: 1. Assembly of the pre-replicative complex; Orc3; Orc Complex; Origin; Orc complex; Orc2; Cdc6; Orc5; Cdt1; Orc4; Mcm2; Orc1; Mcm3; Mcm4; Mcm5; Mcm6; Mcm7; Geminin; 2. Activation of the pre-replicative complex; Mcm10; DNA polymerase alpha: primase: origin complex; DNA Polymerase; Primase; 3. DNA replication initiation; RNA primer-DNA primer; dCTP; CTP; dGTP; GTP; dUTP; UTP; dATP; ATP; 4. Switching of origins to post-replicative state; with the replication fork; 5. Leading/lagging strand synthesis; RFC36; RFC37; RFC38; RFC40; RFC140; RFC Heteropentamer:RNA primer-DNA primer; Processive complex; RFC Heteropentamer:RNA primer-DNA primer:; PCNA homotrimer; p49; p58; p70
References:
- Kelly TJ et al. (2000) Regulation of chromosome replication. Annu Rev Biochem. PMID 10966477
- Bell SP et al. (2002) DNA replication in eukaryotic cells. Annu Rev Biochem. PMID 12045100